Regulon: Glycine regulon
Organism: Mycobacterium avium 104
Source: RegPrecise 3
Regulator type: RNA regulatory element
Size: 1 genes in 1 operons
Method: comparative genomics reconstruction; positions are relative to the first gene's start codon
Biological process: Glycine metabolism
Effector: Glycine
Regulator family: RF00504
Regulog: Glycine - Mycobacteriaceae

Regulated operons:
- gcvB. Element: TCGCATTCGAGCGGG... at -275 (score 52); ACATGATGCCTCTGG... at -180 (score 32.2). Genes: gcvB (MAV_2884): Glycine dehydrogenase [decarboxylating] (glycine cleavage system P protein) (EC 1.4.4.2).
